phosphatidate biosynthesis (yeast)

Source: MetaCyc pathway diagram

Identifier: PWY-7411

Processes:
1. oleoyl-CoA + DHAP => coenzyme A + 1-oleoyl-2-lyso-glycerone phosphate
   catalysed by: YBL011W; YKR067W
2. NADPH + H+ + 1-oleoyl-2-lyso-glycerone phosphate => 1-oleoyl-sn-glycerol 3-phosphate + NADP+
   catalysed by: YIL124W
3. NADH + H+ + DHAP <=> NAD+ + sn-glycerol 3-phosphate
   catalysed by: glycerol-3-phosphate dehydrogenase (NAD-dependent); GPD-C; Gpd1p (inhibited by ATP, NAD+, β-D-fructose 1,6-bisphosphate, ADP)
4. oleoyl-CoA + sn-glycerol 3-phosphate => 1-oleoyl-sn-glycerol 3-phosphate + coenzyme A
   catalysed by: YBL011W; YKR067W
5. 1-oleoyl-sn-glycerol 3-phosphate + oleoyl-CoA => dioleoyl phosphatidate + coenzyme A
   catalysed by: YDL052C (needs or is activated by Mg2+, a 2,3,4-saturated 2-lysophosphatidate); YPR139C; YOR175C (inhibited by Zn2+); YOR081C (inhibited by Zn2+, Triton X-100, Cu2+); YKR089C [lipid droplet] (inhibited by Zn2+ [lipid droplet], Triton X-100 [lipid droplet], Cu2+ [lipid droplet])
